Receptor: Ramp1
Organism: Mus musculus
Protein name: Receptor activity-modifying protein 1

Ligands in cell-cell communication lists:
1. Adm2 (Protein ADM2): listed by Baccin 2020, Cain 2020, ConnectomeDB2025, Ding 2016, LIANA mouse consensus, NicheNet v1, OmniPath ligrecextra, Skelly 2018; inferred from the human pair; stimulation; secreted ligand; curators' verdict: not expressed; PMID 30139742, 12684503, 21658025
2. Calca (Calcitonin gene-related peptide 1): listed by Baccin 2020, Cain 2020, ConnectomeDB2025, Ding 2016, LIANA mouse consensus, NicheNet v1, OmniPath ligrecextra, Skelly 2018; inferred from the human pair; stimulation; secreted ligand; curators' verdict: not expressed; PMID 11023820, 12234182, 12565884, 14722252, 15692146, 16531504, 18599553, 26125036, 30139742, 9620797, 38603770, 30209400, 11693189, 33602864, 11033437, 12529937
3. Iapp (Islet amyloid polypeptide): listed by Baccin 2020, Cain 2020, ConnectomeDB2025, Ding 2016, LIANA mouse consensus, NicheNet v1, OmniPath ligrecextra, Skelly 2018; inferred from the human pair; predicted; stimulation; secreted ligand; curators' verdict: not expressed; PMID 10385705, 24169554
4. Calcb (Calcitonin gene-related peptide 2): listed by Baccin 2020, Cain 2020, ConnectomeDB2025, NicheNet v1, Skelly 2018; inferred from the human pair; other ligand; curators' verdict: not expressed; PMID 15692146, 18599553, 27784654, 9620797, 12529937
5. Adm (Pro-adrenomedullin): listed by ConnectomeDB2025, Ding 2016, LIANA mouse consensus, NicheNet v1; inferred from the human pair; predicted; PMID 30139742
6. Vip (VIP peptides): listed by CellTalkDB, LIANA mouse consensus, NicheNet v1; predicted; PMID 15361343
7. Pth (Parathyroid hormone): listed by CellTalkDB, NicheNet v1; predicted; PMID 15361343
8. Pth2 (Tuberoinfundibular peptide of 39 residues): listed by CellTalkDB, NicheNet v1; predicted; PMID 22434106
9. Adcyap1 (Pituitary adenylate cyclase-activating polypeptide): listed by NicheNet v1; predicted
10. Avp (Vasopressin-neurophysin 2-copeptin): listed by NicheNet v1; predicted
11. Cga (Glycoprotein hormones alpha chain): listed by NicheNet v1; predicted
12. Crh (Corticotropin-releasing hormone): listed by NicheNet v1; predicted
13. Fshb (Follitropin subunit beta): listed by NicheNet v1; predicted
14. Gcg (Pro-glucagon): listed by NicheNet v1; predicted
15. Ghrh (Somatoliberin): listed by NicheNet v1; predicted
16. Gip (Gastric inhibitory polypeptide): listed by NicheNet v1; predicted
17. Insl3 (Insulin-like 3): listed by NicheNet v1; predicted
18. Lhb (Lutropin subunit beta): listed by NicheNet v1; predicted
19. Nps (Neuropeptide S): listed by NicheNet v1; predicted
20. Pomc (Pro-opiomelanocortin): listed by NicheNet v1; predicted
21. Pthlh (Parathyroid hormone-related protein): listed by NicheNet v1; predicted
22. Rln1 (Prorelaxin 1): listed by NicheNet v1; predicted
23. Rln3 (Relaxin-3): listed by NicheNet v1; predicted
24. Sct (Secretin): listed by NicheNet v1; predicted
25. Tshb (Thyrotropin subunit beta): listed by NicheNet v1; predicted